MIR4439 (Homo sapiens): relations recorded in Comparative Toxicogenomics Database

MIR4439 is affected by chromium(6+) [PMID 35101437].